L-threonine biosynthesis in Clostridium botulinum (strain Eklund 17B / Type B)

Class: Amino-acid biosynthesis

Sub-pathway: L-threonine from L-aspartate
Step 4 of 5: Homoserine kinase, gene thrB (CLL_A2897), UniProt B2TPC7, EC 2.7.1.39
  L-homoserine + ATP = O-phospho-L-homoserine + ADP + H(+) [RHEA:13985]
  Location: Cytoplasm
  Function: Catalyzes the ATP-dependent phosphorylation of L-homoserine to L-homoserine phosphate.
  Evidence for the pathway: by sequence model
